1,2-diisoheptadecanoyl-sn-glycerol 3-phosphate (cpd15677) in ModelSEED biochemistry

formula C37H72O8P, charge -1, mass 675.0

Formed in:
- fa11coa + 1-isoheptadecanoyl-sn-glycerol 3-phosphate <=> CoA + H+ + 1,2-diisoheptadecanoyl-sn-glycerol 3-phosphate (rxn10214, EC 2.3.1.51)
- ATP + 1,2-Diisoheptadecanoyl-sn-glycerol <=> ADP + 1,2-diisoheptadecanoyl-sn-glycerol 3-phosphate (rxn10253, EC 2.7.1.107)
Consumed in:
- CTP + 1,2-diisoheptadecanoyl-sn-glycerol 3-phosphate <=> PPi + CDP-1,2-diisoheptadecanoylglycerol (rxn10220, EC 2.7.7.41)
- H2O + 1,2-diisoheptadecanoyl-sn-glycerol 3-phosphate <=> Phosphate + H+ + 1,2-Diisoheptadecanoyl-sn-glycerol (rxn10238, EC 3.1.3.4)